Curcuminoids in turmeric and their chemical structures
The Autophagy Signaling Pathway: A Potential Multifunctional Therapeutic Target of Curcumin in Neurological and Neuromuscular Diseases. Lorena Perrone, et al. Nutrients. 2019 Aug;11(8):1881. PMC6723827, F2
